Organism: Methylibium petroleiphilum (strain ATCC BAA-1232 / LMG 22953 / PM1)

Member: 7-cyano-7-deazaguanine synthase, gene queC (Mpe_A0270), UniProt A2SCE3, EC 6.3.4.20
  7-carboxy-7-carbaguanine + NH4(+) + 2 ATP => 7-cyano-7-carbaguanine + 2 AMP + 2 diphosphate + 2 H(+) [RHEA:27982]
  7-carboxy-7-carbaguanine + ATP + H(+) => 7-carboxyadenylyl-7-carbaguanine + diphosphate [RHEA:85175]
  7-carboxyadenylyl-7-carbaguanine + NH4(+) => 7-amido-7-carbaguanine + AMP + 2 H(+) [RHEA:85179]
  7-amido-7-carbaguanine + ATP => 7-iminomethyladenylyl-7-carbaguanine + diphosphate [RHEA:85183]
  7-iminomethyladenylyl-7-carbaguanine => 7-cyano-7-carbaguanine + AMP + H(+) [RHEA:85187]
  Cofactors: Zn(2+)
  Function: Catalyzes the ATP-dependent conversion of 7-carboxy-7-deazaguanine (CDG) to 7-cyano-7-deazaguanine (preQ(0)).
  Evidence for the pathway: by sequence model

Pathway: 7-cyano-7-deazaguanine biosynthesis (purine metabolism) in Methylibium petroleiphilum (strain ATCC BAA-1232 / LMG 22953 / PM1).
